Spatc1l (MGI:MGI:1923823)
GO-CAM causal activity model. Organism: Mus musculus.

Annotated activities:
- Spatc1l acts causally upstream of or within spermatogenesis [mutant phenotype: PMID 30026308]
- Spatc1l acts causally upstream of or within actin polymerization or depolymerization [mutant phenotype: PMID 30026308]
- Spatc1l acts causally upstream of or within positive regulation of cAMP/PKA signal transduction [physical interaction: PMID 30026308]
- Spatc1l acts causally upstream of or within positive regulation of cAMP-dependent protein kinase activity [direct assay: PMID 30026308]
- Spatc1l acts causally upstream of or within positive regulation of protein phosphorylation (input P44457-4) [direct assay: PMID 30026308]
- Spatc1l has protein binding [physical interaction: PMID 30026308]
- Spatc1l has protein kinase A regulatory subunit binding; input Prkar1a [physical interaction: PMID 30026308]
Other statements:
- Spatc1l (located in centrosome (part of Sertoli cell)) [direct assay: PMID 30026308]
- Spatc1l (located in centrosome (part of spermatid)) [direct assay: PMID 30026308]
- Spatc1l (located in sperm head-tail coupling apparatus) [direct assay: PMID 30026308]